MNXR192544: 2-deoxy-alpha-D-glucosidase

Reaction: 2-Deoxy-D-glucose (MNXM1364319) + Alcohols (MNXM491162) = a 2-deoxy-alpha-D-glucoside (MNXM6699) + H2O (WATER)
Not balanced or not checked.
Compounds:
- 2-Deoxy-D-glucose (MNXM1364319; sabiorkM:1609), C6H12O5, charge 0, SMILES OC[C@H]1O[C@@H](O)C[C@@H](O)[C@@H]1O
- Alcohols (MNXM491162; seedM:cpd22318), HO*, charge 0, SMILES [*]O[H]
- a 2-deoxy-alpha-D-glucoside (MNXM6699; chebi:37449), C6H11O5*, charge 0, SMILES [*]O[C@@H]1C[C@@H](O)[C@H](O)[C@@H](CO)O1
- H2O (WATER; mnx:WATER), H2O, charge 0, SMILES [H]O[H]
EC numbers: 3.2.1.112 (2-deoxyglucosidase)

The same reaction in each source database:
- ModelSEED rxn17385 (2-deoxy-alpha-D-glucosidase; 2-DEOXYGLUCOSIDASE-RXN.c; 2-deoxy-alpha-D-glucoside deoxyglucohydrolase; 2-deoxy-alpha-glucosidase; 2-deoxyglucosidase): H2O + 2-Deoxy-alpha-D-glucoside = 2-Deoxy-D-glucose + Alcohols
